# mmu-miR-703

Organism: Mus musculus
Source: miRTarBase
Content: experimentally tested microRNA to target interactions; genes are those of the organism named

Weak evidence from HITS-CLIP, PMID 19536157 (1):
Cep97

Weak evidence from HITS-CLIP, PMID 21258322 (13):
Asxl2, Cnnm3, Commd8, Faah, Foxj3, Git2, Mmab, Pctp, Pdxk, Ric3, Slc25a51, Tmem170b, Xpnpep3

Weak evidence from HITS-CLIP, PMID 23142080 (3):
- Ark2c (arkadia (RNF111) C-terminal like ring finger ubiquitin ligase 2C)
- Kif23 (kinesin family member 23)
- Pde8b (phosphodiesterase 8B)

Weak evidence from HITS-CLIP, PMID 25083871 (42):
Pitpnm2, Rsf1, Ret, Narf, Zbed4, Ttc17, Slc12a2, Usp43, Il1r1, Vps26a, Tctn3, Rras2, Larp4b, Usp29, Zfp84, 4933427D06Rik, Epas1, Zfp53, Zfp106, Rpp14, Pcnp, Zfp11, Tlx2, Mars2, Ptcd1,
Prtg, Prex2, Braf, Arhgap11a, Tcf7l2, Zbtb14, Slc30a7, Mnat1, Mxra7, Mau2, Prr18, Ttc32, Rem1, Phex, Ilkap, Cnot4, Gpr3
